Text mining of the figure suggests these Caenorhabditis elegans genes: F54C8.1, ech-9, ech-8, hacd-1, hach-1, T02G5.7, sur-5, hmgs-1, hphd-1, C05C10.3, Y71G12B.10, kat-1, B0272.3, ech-3, ech-7, ech-6

Caption: A. Ketone body metabolism map in KEGG. Green boxes indicate enzymes found in C. elegans.B. Ketone body metabolism map in WormPaths.
Paper: WormPaths: Caenorhabditis elegans metabolic pathway annotation and visualization. Melissa D. Walker, et al. bioRxiv. 2020 Dec 23:2020.12.22.424026. PMC7781331, F4
Pathway figure: WormPaths maps provides additional reactions to metabolic pathways
